Enzyme: sinapoylglucose---sinapoylglucose O-sinapoyltransferase
EC 2.3.1.103
Class: Transferases > Acyltransferases > Transferring groups other than aminoacyl groups
Systematic name: 1-O-sinapoyl-beta-D-glucose:1-O-sinnapoyl-beta-D-glucose 1-O-sinapoyltransferase
Also called: hydroxycinnamoylglucose-hydroxycinnamoylglucose hydroxycinnamoyltransferase; 1-(hydroxycinnamoyl)-glucose:1-(hydroxycinnamoyl)-glucose hydroxycinnamoyltransferase; 1-O-(4-hydroxy-3,5-dimethoxycinnamoyl)-beta-D-glucoside:1-O-(4-hydroxy-3,5-dimethoxycinnamoyl)-beta-D-glucoside 1-O-sinapoyltransferase

## Reaction
* 2 1-O-sinapoyl-beta-D-glucose = D-glucose + 1,2-bis-O-sinapoyl-beta-D-glucose

## Reactions in KEGG
* 2 1-O-Sinapoyl-beta-D-glucose <=> 1,2-Bis-O-sinapoyl-beta-D-glucose + D-Glucose (R00063)

## Substrates
* 1-O-sinapoyl-beta-D-glucose

## Products
* D-glucose; 1,2-bis-O-sinapoyl-beta-D-glucose

## Comment
* The plant enzyme, characterized from Brassicaceae, is involved in secondary metabolism.

## History
* EC 2.3.1.103 created 1989

## References
* Dahlbender B and Strack D. Purification and properties of 1-(hydroxycinnamoyl)-glucose-1-(hydroxycinnamoyl)-glucose hydroxycinnamoyl-transferase from radish seedlings. Phytochemistry 25:1043-1046 (1986)
* Fraser CM et al. Related Arabidopsis serine carboxypeptidase-like sinapoylglucose acyltransferases display distinct but overlapping substrate specificities. Plant Physiol 144:1986-99 (2007) PMID:17600138
